Target: RCVRN
Organism: Homo sapiens
Identifier: P35243
Protein name: Recoverin

Regulation collected from pathway and interaction resources:
GRK1 (Rhodopsin kinase GRK1) acts on RCVRN [HPRD, PhosphoPoint, SPIKE; PMID 9753452, 16713569]
GRK2 (G protein-coupled receptor kinase 2) acts on RCVRN [HPRD, PhosphoPoint, SPIKE; PMID 12507501, 16713569]
GRK5 (G protein-coupled receptor kinase 5) acts on RCVRN [HPRD, PhosphoPoint, SPIKE; PMID 12507501, 16713569]
GRK6 (G protein-coupled receptor kinase 6) acts on RCVRN [HPRD, PhosphoPoint, SPIKE; PMID 12507501, 16713569]
NR1D1 (Nuclear receptor subfamily 1 group D member 1) represses transcription of RCVRN [ExTRI, NTNU.Curated; PMID 21408158]
RBPJ (Recombining binding protein suppressor of hairless) induces transcription of RCVRN [TFactS; PMID 15979417]
Binding partners, no direction known: CAV1 [HPRD, SPIKE; PMID 12507501, 16713569]; PQBP1 [HPRD, SPIKE; PMID 16713569]

Intercellular roles and location: intracellular